TRIMBOA-beta-D-glucoside (cpd45592) in ModelSEED biochemistry

formula C15H19NO11, charge 0, mass 389.315; SMILES COc1c(O)ccc2c1OC(O[C@@H]1O[C@H](CO)[C@@H](O)[C@H](O)[C@H]1O)C(=O)N2O; InChIKey KLMJJYDVWFCOQY-FTDMXLNHSA-N

Synonyms: 2-(2,4,7-trihydroxy-8-methoxy-1,4-benzoxazin-3-one)-b-D-glucopyranose; TRIMBOA-Glc

MetaCyc CPD-22323

Formed in:
- O2 + 2-Oxoglutarate + (2R)-4-hydroxy-7-methoxy-3-oxo-3,4-dihydro-2H-1,4-benzoxazin-2-yl beta-D-glucopyranoside => CO2 + Succinate + TRIMBOA-beta-D-glucoside (rxn60067)
Consumed in:
- S-Adenosyl-L-methionine + TRIMBOA-beta-D-glucoside <=> S-Adenosyl-homocysteine + H+ + DIM2BOA-beta-D-glucoside (rxn57278)